MNXR185537: O-phospho-L-seryl-tRNA(Sec):L-selenocysteinyl-tRNA synthase

Reaction: an L-selenocysteinyl-[tRNAsec] + 2 phosphate = selenophosphate + O-phospho-L-seryl-tRNASecs + H2O
Not balanced or not checked.
Compounds:
- an L-selenocysteinyl-[tRNAsec] (MNXM10919; metacycM:Charged-SEC-tRNAs), C31H40N12O22P3Se*, charge -2, SMILES [*]OP(=O)([O-])OC[C@H]1O[C@@H](N2C=CC(N)=NC2=O)[C@H](O)[C@@H]1OP(=O)([O-])OC[C@H]1O[C@@H](N2C=CC(N)=NC2=O)[C@H](O)[C@@H]1OP(=O)([O-])OC[C@H]1O[C@@H](N2C=NC3=C(N)N=CN=C32)[C@H](OC(=O)[C@@H]([NH3+])C[SeH])[C@@H]1O
- phosphate (MNXM9; chebi:43474), HO4P, charge -2, SMILES [H]OP(=O)([O-])[O-]
- selenophosphate (MNXM1339; chebi:16144), O3PSe, charge -3, SMILES [O-]P([O-])([O-])=[Se]
- O-phospho-L-seryl-tRNASecs (MNXM727314; seedM:cpd27700), C31H39N12O26P4*, charge -4, SMILES [*]OP(=O)([O-])OC[C@H]1O[C@@H](N2C=CC(N)=NC2=O)[C@H](O)[C@@H]1OP(=O)([O-])OC[C@H]1O[C@@H](N2C=CC(N)=NC2=O)[C@H](O)[C@@H]1OP(=O)([O-])OC[C@H]1O[C@@H](N2C=NC3=C(N)N=CN=C32)[C@H](OC(=O)[C@@H]([NH3+])COP(=O)([O-])[O-])[C@@H]1O
- H2O (WATER; mnx:WATER), H2O, charge 0, SMILES [H]O[H]
EC numbers: 2.9.1.2 (O-phospho-L-seryl-tRNA(Sec):L-selenocysteinyl-tRNA synthase)

The same reaction in each source database:
- ModelSEED rxn44103: H2O + Selenophosphate + O-phospho-L-seryl-tRNASecs = 2 Phosphate + 2 H+ + Charged-SEC-tRNAs
